Organism: Saccharomyces cerevisiae S288c
Source: YEASTRACT+
Targets: 70 genes: 70 with DNA binding evidence, 0 with expression evidence, 0 with both
Sign: positive means that the factor raises the gene's expression

ChIP-exo (direct evidence; Rossi 2021, PMID 33692541). Strain BY4741. Condition: YPD medium, 25.C. Genes bound (70):
TEF2, PGK1, YCR025C, NPP1, SSB1, RPL4B, TPI1, HTB1, HTA1, FRD1, GLY1, ANP1, UTR5, HYP2, GCN4, YEL008W, HIS1, RPS8B, GAT1, RPL1B, RPS2, RPL28, PMA1, TDH3, RPL8A,
ENO2, CSS1, RPS14B, HSP150, TDH2, RPS4A, GPM1, TEF4, FBA1, MAE1, SSA2, ADE16, RPL15A, PDC1, RPL10, CCW12, YLR159W, YEF3, RPP0, TAL1, ILV5, PHO84, ARG80, MCM1, RPS3,
RPL18A, MHF1, ADH1, RPL3, CIN1, POC4, RPS9A, RPL21B, ALD6, RMI1, TEF1, CYC3, CDC19, SSA1, RPL4A, BAP2, COQ21, YGR146C-A, CMC4, YLR159C-A

Regulon: HPC2 regulon
Systematic name: YBR215W
Product: Hpc2p
